RNA-Seq analysis reveals an essential role of tyrosine metabolism pathway in response to root-rot infection in Gerbera hybrida
RNA-Seq analysis reveals an essential role of tyrosine metabolism pathway in response to root-rot infection in Gerbera hybrida. Nigarish Munir, et al. PLoS One. 2019;14(10):e0223519. PMC6808435, F8

Colored boxes represent the DEGs in KEGG pathway. Red color repreents up-regulation of DEGs; Green color representsdown-regulation of DEGs.

Possible Homo sapiens genes, matched automatically to the figure's text: ZNF346
